Podophyllotoxin
Paracentrotus lividus, Comparative Toxicogenomics Database, MeSH D011034

Effects on cell and tissue processes:
- Podophyllotoxin results in decreased embryonic cleavage, in Cells (PMID 21916509)
